Mitochondrial respiratory stress-induced Akt1 activation and its role in transcriptional activation
Activation of Akt Is Essential for the Propagation of Mitochondrial Respiratory Stress Signaling and Activation of the Transcriptional Coactivator Heterogeneous Ribonucleoprotein A2. Manti Guha, et al. Mol Biol Cell. 2010 Oct 15;21(20):3578-3589. PMC2954122, F8

Proposed mechanism of mitochondrial respiratory stress-induced Akt1 activation and its role in transcriptional activation. (A) A model showing the main mediators of the mitochondrial stress-signaling pathway involving calcineurin. (B) The role of Akt1 in the activation of transcription coactivator functions of hnRNPA2.

Candidate Homo sapiens genes, from OCR of the figure and alias matching: PIK3CD, PPP3CA, PIK3CB, PIK3R5, PPP3R2, NFATC1, CEBPE, NFATC3, PIK3CA, PIK3R4, NFKB2, NFKB1, PIK3CG, PIK3R3, RELB, PIK3R6, CREB5, IGF1R, NFAT5, AKT2, NFATC2, AKT3, AKT1, PPP3CC, CREB3L4, REL, RELA, CREB3, PPP3R1, CREM, ATF2, PPP3CB, NFATC4, CREB3L1, CREB3L3, CREB1, ATF1, CREB3L2
